EC 2.8.2.25: flavonol 3-sulfotransferase (BRENDA)
KEGG pathways: Flavone and flavonol biosynthesis
MetaCyc pathways: quercetin sulfate biosynthesis

Protein in Flaveria chlorifolia: studied in [Varin 1988, Varin 1992a, Varin 1989, Varin 1992b, Marsolais 1997, Marsolais 1999, Marsolais 1998, Marsolais 1995, Varin 1995]
Reaction and mechanism in Flaveria chlorifolia: 3'-phosphoadenylyl sulfate + quercetin = adenosine 3',5'-bisphosphate + quercetin 3-sulfate (overview on mechanism, substrates and binding sites) [Marsolais 1998]
Natural substrates and products in Flaveria chlorifolia: 3'-phosphoadenylylsulfate + quercetin -> adenosine 3',5'-bisphosphate + quercetin 3-sulfate [Varin 1988, Varin 1992a, Varin 1989, Varin 1992b]; involved in biosynthesis of polysulfated flavonols [Varin 1988, Varin 1989]
Substrates and products in Flaveria chlorifolia: 3'-phosphoadenylylsulfate + eupatin -> adenosine 3',5'-bisphosphate + eupatin 3-sulfate [Varin 1988]; 3'-phosphoadenylylsulfate + isorhamnetin -> adenosine 3',5'-bisphosphate + isorhamnetin 3-sulfate [Varin 1988, Varin 1992a]; 3'-phosphoadenylylsulfate + kaempferol -> adenosine 3',5'-bisphosphate + kaempferol 3-sulfate [Varin 1988, Varin 1992a]; 3'-phosphoadenylylsulfate + patuletin -> adenosine 3',5'-bisphosphate + patuletin 3-sulfate [Varin 1988, Varin 1992a, Varin 1992b]; 3'-phosphoadenylylsulfate + rhamnetin -> adenosine 3',5'-bisphosphate + rhamnetin 3-sulfate [Varin 1988, Varin 1992a]; quercetagetin, gossypetin, myricetin or galangin are no substrates [Varin 1988, Varin 1992a, Varin 1989]; 3'-phosphoadenylylsulfate + isorhamnetin -> adenosine 3',5'-bisphosphate + isorhamnetin 3-sulfate (94% of activity compared to rhamnetin) [Varin 1989, Varin 1992b]; 3'-phosphoadenylylsulfate + kaempferol -> adenosine 3',5'-bisphosphate + kaempferol 3-sulfate (48% of activity compared to rhamnetin) [Varin 1989, Varin 1992b]; 3'-phosphoadenylylsulfate + ombuin -> adenosine 3',5'-bisphosphate + ? (37% of activity compared to rhamnetin) [Varin 1989]; 3'-phosphoadenylylsulfate + patuletin -> adenosine 3',5'-bisphosphate + patuletin 3-sulfate (52% of activity compared to rhamnetin) [Varin 1989]; 3'-phosphoadenylylsulfate + quercetin -> adenosine 3',5'-bisphosphate + quercetin 3-sulfate (58% of activity compared to rhamnetin) [Varin 1989, Varin 1992b]; 3'-phosphoadenylylsulfate + rhamnetin -> adenosine 3',5'-bisphosphate + rhamnetin 3-sulfate (best substrate) [Varin 1989, Varin 1992b]; 3'-phosphoadenylylsulfate + tamarixetin -> adenosine 3',5'-bisphosphate + ? (31% of activity compared to rhamnetin) [Varin 1989]; overview on substrates [Marsolais 1998]
Metals and ions in Flaveria chlorifolia: no divalent cation required [Varin 1992a, Varin 1989]
Inhibitors (-) in Flaveria chlorifolia: 3',5'-diphosphoadenosine (competitive with respect to 3'-phosphoadenylylsulfate, noncompetitive with respect to quercetin) [Varin 1992a]; EDTA, SH-reagents at 1 and 10 mM, e.g. p-chloromercuribenzoate, iodoacetate or iodoacetamide, are not inhibitory [Varin 1992a, Varin 1989]; quercetin 3-sulfate (noncompetitive with respect to quercetin or 3'-phosphoadenylylsulfate) [Varin 1992a]
KM in Flaveria chlorifolia: 0.0002 mM for Rhamnetin [Varin 1988]; 0.0002 mM for 3'-phosphoadenylylsulfate (cosubstrate rhamnetin) [Varin 1988]; 0.00018 mM for 3'-phosphoadenylylsulfate (cosubstrate quercetin, pH 6.0) [Varin 1992a]; 0.0002 mM for quercetin (pH 6.0) [Varin 1992a]; 0.0002 mM for quercetin (30°C, pH 7.5) [Varin 1989]; 0.0002 mM for 3'-phosphoadenylylsulfate (cosubstrate quercetin, pH 7.5, 30°C) [Varin 1989]
Specific activity in Flaveria chlorifolia: 0.00027 µmol/min/mg [Varin 1988, Varin 1989]
Source tissue in Flaveria chlorifolia: plant [Varin 1988, Varin 1992a]; shoot tip [Varin 1989, Varin 1992b]
Variants in Flaveria chlorifolia: H118A (strong reduction of catalytic activity) [Marsolais 1997]; H118E (strong reduction of catalytic activity) [Marsolais 1997]; L95Y (different effects on kinetic konstants) [Marsolais 1997]; kinetic data of several mutant enzymes, unconservative mutations in K134, Y137 or Y150 lead to protein instability in solution [Marsolais 1997]; R140K (no effect on protein stability, strong reduction of specific activity) [Marsolais 1997]; R140S (no effect on protein stability, strong reduction of specific activity) [Marsolais 1997]; K59A (300fold decrease in specific activity, K59 is not required for cosubstrate binding) [Marsolais 1999]; K59R (K59 interacts with 5-portion of the nucleotide, involved in proper orientation of the phosphosulfate group) [Marsolais 1999]; R141K (R141 interacts with 5-portion of the nucleotide) [Marsolais 1999]; K59R (15-fold decrease in specific activity, K59 is not required for cosubstrate binding) [Marsolais 1995]; R276A/T73A (marked decrease in specific activity, involved in binding of cosubstrate) [Marsolais 1995]; R276E (marked decrease in specific activity, involved in binding of cosubstrate) [Marsolais 1995]; construction of chimeric enzymes with EC2.8.2.27, to find domains defining substrate and position specificity [Varin 1995]
Subunits in Flaveria chlorifolia: monomer (1 * 34500, SDS-PAGE) [Varin 1992a]
Molecular weight in Flaveria chlorifolia: 35000 Da (gel filtration) [Varin 1988, Varin 1992a, Varin 1989]; 34500 Da (1 * 34500, SDS-PAGE) [Varin 1992a]
pH optimum in Flaveria chlorifolia: 6.5 (and pH 8.5, two maxima) [Varin 1988, Varin 1989]; 8.5 (and pH 6.5, two maxima) [Varin 1988, Varin 1989]; 6 (and pH 8.5, two maxima) [Varin 1992a]; 8.5 (and pH 6, two maxima) [Varin 1992a]
Temperature optimum in Flaveria chlorifolia: 30 °C (assay at) [Varin 1992a, Varin 1989]
Purification in Flaveria chlorifolia: partial [Varin 1988, Varin 1992a, Varin 1989, Varin 1992b]

Protein in Flaveria bidentis: studied in [Anavoranich 1994, Marsolais 1998]
Reaction and mechanism in Flaveria bidentis: 3'-phosphoadenylyl sulfate + quercetin = adenosine 3',5'-bisphosphate + quercetin 3-sulfate (overview on mechanism, substrates and binding sites) [Marsolais 1998]
Natural substrates and products in Flaveria bidentis: 3'-phosphoadenylylsulfate + quercetin -> adenosine 3',5'-bisphosphate + quercetin 3-sulfate [Anavoranich 1994]; involved in biosynthesis of polysulfated flavonols [Anavoranich 1994]; first step in biosynthesis of flavonol polysulfates [Anavoranich 1994]
Substrates and products in Flaveria bidentis: 3'-phosphoadenylylsulfate + isorhamnetin -> adenosine 3',5'-bisphosphate + isorhamnetin 3-sulfate (10% of activity compared to quercetin) [Anavoranich 1994]; 3'-phosphoadenylylsulfate + quercetin -> adenosine 3',5'-bisphosphate + quercetin 3-sulfate (best substrate) [Anavoranich 1994]; 3'-phosphoadenylylsulfate + rhamnetin -> adenosine 3',5'-bisphosphate + rhamnetin 3-sulfate (75% of activity compared to quercetin) [Anavoranich 1994]; overview on substrates [Marsolais 1998]
Inhibitors (-) in Flaveria bidentis: quercetin 3-sulfate (in cultures, up to 50% decrease in enzymic activity) [Anavoranich 1994]
KM in Flaveria bidentis: 0.0003 mM for quercetin (recombinant enzyme) [Anavoranich 1994]; 0.0004 mM for 3'-phosphoadenylylsulfate (cosubstrate quercetin, recombinant enzyme) [Anavoranich 1994]
Source tissue in Flaveria bidentis: callus [Anavoranich 1994]
pH optimum in Flaveria bidentis: 6.5 (and pH 8.5, two maxima) [Anavoranich 1994]; 8.5 (and pH 6.5, two maxima) [Anavoranich 1994]
Purification in Flaveria bidentis: partial [Anavoranich 1994]

References:
[Varin 1988] Varin, L. Enzymatic synthesis of sulphated flavonois in Flaveria spp. (1988), Bull. Liaison-Groupe Polyphenols, 14, 248-257.
[Varin 1992a] Varin, L.; Ibrahim, R.K. Novel flavonol 3-sulfotransferase. Purification, kinetic properties, and partial amino acid sequence (1992), J. Biol. Chem., 267, 1858-1863.
[Anavoranich 1994] Anavoranich, S.; Varin, L.; Gulick, P.; Ibrahim, R. Cloning and regulation of flavonol 3-sulfotransferase in cell-suspension cultures of Flaveria bidentis (1994), Plant Physiol., 106, 485-491.
[Varin 1989] Varin, L.; Ibrahim, R.K. Partial purification and characterization of three flavonol-specific sulfotransferases from Flaveria chloraefolia (1989), Plant Physiol., 90, 977-981.
[Varin 1992b] Varin, L.; DeLuca, V.; Ibrahim, R.K.; Brisson, N. Molecular characterization of two plant flavonol sulfotransferases (1992), Proc. Natl. Acad. Sci. USA, 89, 1286-1290.
[Marsolais 1997] Marsolais, F.; Varin, L. Mutational analysis of domain II of flavonol 3-sulfotransferase (1997), Eur. J. Biochem., 247, 1056-1062.
[Marsolais 1999] Marsolais, F.; Laviolette, M.; Kakuta, Y.; Negishi, M.; Pedersen, L.C.; Auger, M.; Varin, L. 3'-Phosphoadenosine 5'-phosphosulfate binding site of flavonol 3-sulfotransferase studied by affinity chromatography and 31P NMR (1999), Biochemistry, 38, 4066-4071.
[Marsolais 1998] Marsolais, F.; Varin, L. Recent developments in the study of the structure-function relationship of flavonol sulfotransferases (1998), Chem. Biol. Interact., 109, 117-122.
[Marsolais 1995] Marsolais, F.; Varin, L. Identification of amino acid residues critical for catalysis and cosubstrate binding in the flavonol 3-sulfotransferase (1995), J. Biol. Chem., 270, 30458-30463.
[Varin 1995] Varin, L.; Marsolais, F.; Brisson, N. Chimeric flavonol sulfotransferases define a domain responsible for substrate and position specificities (1995), J. Biol. Chem., 270, 12498-12502.